Reaction class: C1b-C1b:C8y+*-*+C8y:C5a-C6a; C5a-C6a:C6a+*-*+O6a:C1b+O5a-C1b+O6a; C8x-C8y:*-C1b:C8x+C8y-C8x+C8y; C8y-C8y:C1b+*-*+O1a:C8x+C8x-C8x+C8y
KEGG reaction class RC00738 (atom-type changes at the reaction centre, the different atoms and the matched atoms)

Substrate-product pairs
Homogentisate / 3-(4-Hydroxyphenyl)pyruvate

Reactions
3-(4-Hydroxyphenyl)pyruvate + Oxygen <=> Homogentisate + CO2 (R02521)

Pathways
Ubiquinone and other terpenoid-quinone biosynthesis (rn00130)
Tyrosine metabolism (rn00350)
Metabolic pathways (rn01100)
Biosynthesis of cofactors (rn01240)

Orthologs
4-hydroxyphenylpyruvate dioxygenase [EC:1.13.11.27] (K00457)
